HSPB6 (Homo sapiens): relations recorded in PhosphoSitePlus

HSPB6 has its phosphorylation controlled by PRKACA [PMID 10196226, 12133854, 12716456, 15829720, 16674116, 17084643 and 20 more]; PRKD1 [PMID 10196226, 12133854, 12716456, 15829720, 16674116, 17084643 and 20 more].